6-endo-hydroxycineole dehydrogenase
Rhea reaction RHEA:11736

Enzyme classification: EC 1.1.1.241, 6-endo-hydroxycineole dehydrogenase
Equation: 2-exo-hydroxy-1,8-cineole + NAD(+) = 6-oxocineole + NADH + H(+)
Participants:
- 2-exo-hydroxy-1,8-cineole: CHEBI:16271; formula C10H18O2, charge 0; SMILES CC1(C)O[C@]2(C)CC[C@H]1C[C@@H]2O
- NAD(+) [NAD(1−)]: CHEBI:57540; formula C21H26N7O14P2, charge -1; SMILES NC(=O)c1ccc[n+]([C@@H]2O[C@H](COP(=O)([O-])OP(=O)([O-])OC[C@H]3O[C@@H](n4cnc5c(N)ncnc54)[C@H](O)[C@@H]3O)[C@@H](O)[C@H]2O)c1
- 6-oxocineole: CHEBI:16123; formula C10H16O2, charge 0; SMILES CC1(C)O[C@]2(C)CC[C@H]1CC2=O
- NADH [NADH(2−)]: CHEBI:57945; formula C21H27N7O14P2, charge -2; SMILES NC(=O)C1=CN([C@@H]2O[C@H](COP(=O)([O-])OP(=O)([O-])OC[C@H]3O[C@@H](n4cnc5c(N)ncnc54)[C@H](O)[C@@H]3O)[C@@H](O)[C@H]2O)C=CC1
- H(+) [hydron]: CHEBI:15378; formula H, charge 1; SMILES [H+]
Reaction SMILES (left to right): CC1(C)O[C@]2(C)CC[C@H]1C[C@@H]2O.NC(=O)C1=CC=C[N+]([C@@H]2O[C@H](COP(=O)([O-])OP(=O)([O-])OC[C@H]3O[C@@H](N4C=NC5=C4N=CN=C5N)[C@H](O)[C@@H]3O)[C@@H](O)[C@H]2O)=C1>>CC1(C)O[C@]2(C)CC[C@H]1CC2=O.NC(=O)C1=CN([C@@H]2O[C@H](COP(=O)([O-])OP(=O)([O-])OC[C@H]3O[C@@H](N4C=NC5=C4N=CN=C5N)[C@H](O)[C@@H]3O)[C@@H](O)[C@H]2O)C=CC1.[H+]
Status: approved, chemically balanced.
Gene Ontology function: GO:0045481 6-endo-hydroxycineole dehydrogenase activity
Cross-references: MetaCyc 6-ENDO-HYDROXYCINEOLE-DEHYDROGENASE-RXN; KEGG R02994
Comment: Published in: Williams, D.R., Trudgill, P.W. and Taylor, D.G. Metabolism of 1,8-cineole by Rhodococcus species: ring cleavage reactions. J. Gen. Microbiol. 135 (1989) 1957–1967.
